Pathway figure: Hypothesised model of the impact of cAMP modulation in the cumulus-oocyte complex on oocyte energy production
Paper: Participation of the adenosine salvage pathway and cyclic AMP modulation in oocyte energy metabolism. Dulama Richani, et al. Sci Rep. 2019;9:18395. PMC6895058, F7
Possible Homo sapiens genes, matched automatically to the figure's text: WDTC1, MFAP1, PRKAG2, PRKAG3, PRKAA1, PRKAA2, PRKAB1, PRKAB2, PRKAG1

Caption: Hypothesised model of the impact of cAMP modulation in the cumulus-oocyte complex on oocyte energy production. Oocyte meiotic resumption and pharmacological cAMP upregulation via pre-IVM generate AMP from cAMP in cumulus cells which can be used via the adenosine salvage pathway to regenerate ATP in the oocyte. Upregulation of cAMP in the cumulus-oocyte complex leads to a decrease in intra-oocyte ATP, decreasing the ATP:ADP ratio and upregulating AMPK protein expression to restrain energy depletion. Pre-IVM also increases COC ATP by stimulating cumulus cell glycolysis. TCA, tricarboxylic acid cycle; OXPHOS, oxidative phosphorylation; AMPK, AMP-activated protein kinase.
